taz (ZFIN:ZDB-GENE-030131-684)
GO-CAM causal activity model. Organism: Danio rerio.

Annotated activities:
- tafazzin acts causally upstream of or within heart development [PMID 16794186]
- tafazzin acts causally upstream of or within positive regulation of heart contraction [PMID 16794186]
- tafazzin acts causally upstream of or within heart looping [PMID 16794186]
Other statements:
- tafazzin (located in mitochondrial outer membrane) [GO_REF:0000024]